# Emtricitabine Action Pathway (SMP0000741, PW000718)

Organism: Homo sapiens
Category: Drug Action

## Summary
Emtricitabine (also known as FTC) is a nucleoside reverse transcriptase inhibitor (NRTI) for treating HIV infection by inhibiting the transcriptase reversibly. Emtricitabine is phosphorylated to form emtricitabine 5'-triphosphate so that emtricitabine 5'-triphosphate can compete with deoxycytidine 5'-triphosphate to inhibit HIV-1 reverse transcriptase, which lead to early chain termination. Emtricitabine 5'-triphosphate can also incorporate into viral DNA to inhibit the activity of HIV-1 reverse transcriptase (RT).

## Steps
1. Adenosine triphosphate => Pyrophosphate + Adenosine monophosphate; in Nucleus

## Metabolites
Adenosine monophosphate; Adenosine triphosphate; Pyrophosphate

## References
PMID 18018766